Kinetic measurements of one enzymatic reaction
Zea mays: cytokinin dehydrogenase (EC 1.5.99.12), CKX1 (Q9T0N8). Source: Catalytic reaction of cytokinin dehydrogenase: preference fro quinones as electron acceptors (PMID 14965342).
  forward direction; rate law Ternary Complex Mechanism; recombinant; pH 6.5, 37 °C; concentration(3-Hydroxybenzyladenine) 0.00015 M, concentration(unknown compound) 4.5e-09 to 7.3e-07 M, concentration(2,3-Dimethoxy-5-methyl-1,4-benzoquinone) 0.0005 M, kcat 0.1 s^-1

Reaction: H2O + 2,3-Dimethoxy-5-methyl-1,4-benzoquinone + 3-Hydroxybenzyladenine <-> Adenine + 3-Hydroxybenzaldehyde + Reduced acceptor (SABIO-RK)
MetaNetX Reaction: MNXR132831